CCN2 (connective tissue growth factor)
Signalling relations curated in SPIKE. Organism: Homo sapiens.

Upstream: MIR18A inhibits (-) CCN2. Luciferase activity assay [Ernst 2010, PMID 20305691]
Interacts with: ITGA5 [PMID 16457822]; FN1 [PMID 16457822]